EC 2.7.1.209, L-erythrulose 1-kinase (SABIO-RK enzyme)
Class: Transferases > Transferring phosphorous-containing groups > Phosphotransferases with an alcohol group as acceptor

Reactions measured:
- ATP + L-Erythrulose <-> ADP + L-Erythrulose 1-phosphate
- ATP + D-Erythrulose <-> ADP + D-Erythrulose 1-phosphate
- ATP + Dihydroxyacetone <-> Glycerone phosphate + ADP